Pathway figure: NLA pathway
Paper: In vitro synthesis of the nucleotide loop of cobalamin by Salmonella typhimurium enzymes. Lori A. Maggio-Hall, et al. Proc Natl Acad Sci U S A. 1999 Oct 12;96(21):11798-11803. PMC18366, Figure 2
